Glycine biosynthesis in Azoarcus olearius

Class: Amino-acid biosynthesis

Sub-pathway: glycine from L-serine
Step 1 of 1: Serine hydroxymethyltransferase, gene glyA (azo2801), UniProt A1K9B2, EC 2.1.2.1
  (6R)-5,10-methylene-5,6,7,8-tetrahydrofolate + glycine + H2O = (6S)-5,6,7,8-tetrahydrofolate + L-serine [RHEA:15481]
  Cofactors: pyridoxal 5'-phosphate
  Location: Cytoplasm
  Function: Catalyzes the reversible interconversion of serine and glycine with tetrahydrofolate (THF) serving as the one-carbon carrier. This reaction serves as the major source of one-carbon groups required for the biosynthesis of purines, thymidylate, methionine, and other important biomolecules. Also exhibits THF-independent aldolase activity toward beta-hydroxyamino acids, producing glycine and aldehydes, via a retro-aldol mechanism.
  Evidence for the pathway: by sequence model
